Enzyme: (5-formylfuran-3-yl)methyl phosphate synthase
EC 4.2.3.153
Class: Lyases > Carbon-oxygen lyases > Acting on phosphates
Systematic name: D-glyceraldehyde-3-phosphate phosphate-lyase [D-glyceraldehyde-3-phosphate-adding; (5-formylfuran-3-yl)methyl-phosphate-forming]
Also called: mfnB (gene name); 4-HFC-P synthase; 4-(hydroxymethyl)-2-furaldehyde phosphate synthase

[Reaction]
  2 D-glyceraldehyde 3-phosphate = (5-formylfuran-3-yl)methyl phosphate + phosphate + 2 H2O

[Reactions in KEGG]
  (5-Formylfuran-3-yl)methyl phosphate + Orthophosphate + 2 H2O <=> 2 D-Glyceraldehyde 3-phosphate (R10935)

[Substrates]
  D-glyceraldehyde 3-phosphate

[Products]
  (5-formylfuran-3-yl)methyl phosphate; phosphate; H2O

[Pathways]
  Methane metabolism (map00680)
  Metabolic pathways (map01100)

[Comment]
  The enzyme catalyses the reaction in the direction of producing (5-formylfuran-3-yl)methyl phosphate, an intermediate in the biosynthesis of methanofuran. The sequence of events starts with the removal of a phosphate group, followed by aldol condensation and cyclization. Methanofuran is a carbon-carrier cofactor involved in the first step of the methanogenic reduction of carbon dioxide by methanogenic archaea.

[Orthologs]
  (5-formylfuran-3-yl)methyl phosphate synthase (mfnB, K09733)

[History]
  EC 4.2.3.153 created 2015 as EC 4.1.99.21, transferred 2015 to EC 4.2.3.153

[References]
  Miller D et al. Biosynthesis of the 5-(Aminomethyl)-3-furanmethanol moiety of methanofuran. Biochemistry 53:4635-47 (2014) PMID:24977328
  Bobik TA et al. Structure of the methanofuran/methanopterin-biosynthetic enzyme MJ1099 from Methanocaldococcus jannaschii. Acta Crystallogr F Struct Biol Commun 70:1472-9 (2014) PMID:25372812
  Wang Y et al. Mechanism of the Enzymatic Synthesis of 4-(Hydroxymethyl)-2- furancarboxaldehyde-phosphate (4-HFC-P) from Glyceraldehyde-3-phosphate Catalyzed by 4-HFC-P Synthase. Biochemistry 54:2997-3008 (2015) PMID:25905665
